Left side:
- UTP [UTP(4−)]: CHEBI:46398; formula C9H11N2O15P3, charge -4; SMILES O=c1ccn([C@@H]2O[C@H](COP(=O)([O-])OP(=O)([O-])OP(=O)([O-])[O-])[C@@H](O)[C@H]2O)c(=O)[nH]1
- AH2 [hydrogen donor]: CHEBI:17499; formula H2R, charge 0; SMILES [H]*[H]
- S-adenosyl-L-methionine [S-adenosyl-L-methionine zwitterion]: CHEBI:59789; formula C15H23N6O5S, charge 1; SMILES C[S+](CC[C@H]([NH3+])C(=O)[O-])C[C@H]1O[C@@H](n2cnc3c(N)ncnc32)[C@H](O)[C@@H]1O
Right side:
- 3'-deoxy-3',4'-didehydro-UTP [3'-deoxy-3',4'-didehydro-UTP(4−)]: CHEBI:191858; formula C9H9N2O14P3, charge -4; SMILES O=c1ccn([C@@H]2OC(COP(=O)([O-])OP(=O)([O-])OP(=O)([O-])[O-])=C[C@H]2O)c(=O)[nH]1
- 5'-deoxyadenosine: CHEBI:17319; formula C10H13N5O3, charge 0; SMILES C[C@H]1O[C@@H](n2cnc3c(N)ncnc32)[C@H](O)[C@@H]1O
- L-methionine [L-methionine zwitterion]: CHEBI:57844; formula C5H11NO2S, charge 0; SMILES CSCC[C@H]([NH3+])C(=O)[O-]
- A [hydrogen acceptor]: CHEBI:13193; formula R, charge 0; SMILES *
- H2O [water]: CHEBI:15377; formula H2O, charge 0; SMILES O
- H(+) [hydron]: CHEBI:15378; formula H, charge 1; SMILES [H+]
Reaction SMILES (left to right): O=C1C=CN([C@@H]2O[C@H](COP(=O)([O-])OP(=O)([O-])OP(=O)([O-])[O-])[C@@H](O)[C@H]2O)C(=O)N1.[H]*[H].C[S+](CC[C@H]([NH3+])C(=O)[O-])C[C@H]1O[C@@H](N2C=NC3=C2N=CN=C3N)[C@H](O)[C@@H]1O>>O=C1C=CN([C@@H]2OC(COP(=O)([O-])OP(=O)([O-])OP(=O)([O-])[O-])=C[C@H]2O)C(=O)N1.C[C@H]1O[C@@H](N2C=NC3=C(N)N=CN=C32)[C@H](O)[C@@H]1O.CSCC[C@H]([NH3+])C(=O)[O-].*.[H]O[H].[H+]
Status: approved, chemically balanced.

Enzymes curated in Swiss-Prot (3 proteins, 3 organisms):
- Psychrobacter lutiphocae (strain DSM 21542 / CCUG 56590 / IMMIB L-1110): vip8, S-adenosylmethionine-dependent nucleotide dehydratase (P0DW49; physiological direction left-to-right; experimental; PMID:32937646)
- Flammeovirga pacifica: vip47, S-adenosylmethionine-dependent nucleotide dehydratase (A0A1S1YUU1; curator inference; PMID:32937646)
- Pseudoalteromonas ulvae: vip58, S-adenosylmethionine-dependent nucleotide dehydratase (A0A244CMP0; physiological direction left-to-right; curator inference; PMID:32937646)

Literature: PMID:32937646

These participants make up RHEA:72147: UTP + AH2 + S-adenosyl-L-methionine = 3'-deoxy-3',4'-didehydro-UTP + 5'-deoxyadenosine + L-methionine + A + H2O + H(+)
